Possible mechanisms responsible for the effect of Nox on SAP-associated cardiac injury
NADPH Oxidase Hyperactivity Contributes to Cardiac Dysfunction and Apoptosis in Rats with Severe Experimental Pancreatitis through ROS-Mediated MAPK Signaling Pathway. Yi Wen, et al. Oxid Med Cell Longev. 2019;2019:4578175. PMC6532283, F10

Possible mechanisms responsible for the effect of Nox on SAP-associated cardiac injury. During pancreatitis, a large number of proinflammatory cytokines and toxic substances are released into bloodstream, which can exert stimulation to Nox in the myocardial cell. The hyperactivity of Nox results in the overproduction of ROS and activates the redox-sensitive MAPK signaling pathways. These events upregulate the expression of caspase-associated proteins, which ultimately induces cell apoptosis. Pretreatment with apocynin to inhibit the activity of Nox can lead to the decrease in ROS production under SAP conditions, thus alleviating the activation of downstream signaling pathways and thereby affording beneficial effects.

Automatic matches of the figure's words to Homo sapiens gene names (unchecked): AIMP2, TNF, IL13, MAPK1, MAPK3, MAPK11, MAPK12, MAPK13, MAPK14, MAPK8, MAPK9, MAPK10, EPHB2, CRK, GRAP2, AHSA1, POLDIP2, CASP1, CASP2, CASP4, CASP5, CASP6, CASP8, CASP9, CASP10, CASP12, CASP14, CASP3, CASP7
